MNXR205128: reaction in the MetaNetX namespace

Reaction: Phosphatidate-Ld-Pe-Pool + H2O = 1,2-Diacylglycerol-Ld-Pe-Pool + 2 H(+) + phosphate
Mass and charge balanced.
Compounds:
- Phosphatidate-Ld-Pe-Pool (MNXM1563663; vmhM:HC02051), C5H7O8P*2, charge 0, SMILES [*]C(=O)OCC(COP(=O)(O)O)OC([*])=O
- H2O (WATER; mnx:WATER), H2O, charge 0, SMILES [H]O[H]
- 1,2-Diacylglycerol-Ld-Pe-Pool (MNXM1563668; vmhM:HC02057), C5H6O5*2, charge 0, SMILES [*]C(=O)OC[C@H](CO)OC([*])=O
- H(+) (MNXM1; mnx:PROTON), H, charge 1, SMILES [H+]
- phosphate (MNXM9; chebi:43474), HO4P, charge -2, SMILES [H]OP(=O)([O-])[O-]

The same reaction in each source database:
- VMH HMR_0598: Water + Phosphatidate-Ld-Pe-Pool => hydrogenphosphate + 1,2-Diacylglycerol-Ld-Pe-Pool
